Candidate Homo sapiens genes, from OCR of the figure and alias matching: TRAF3, GAB1, GAB2, STAT3

Caption: IL-6 receptor and signaling. (A) IL-6 binding induces a hexameric complex composed of two molecules of IL-6, IL-6Rα and gp130 each, leading to the activation of JAKs associated with gp130 at Box1 and Box2. The phosphorylation of tyrosine 759 of gp130 is required for the gp130-mediated ERK–MAPK pathway via SHP2 and GAB adaptor molecules and essential for the SOCS3-mediated negative feedback loop. The distal four tyrosine residues of gp130 (Y767, Y814, Y905 and Y915) form a YXXQ motif, which is required for STAT3 activation. The YAP–Notch pathway is triggered by Yes. TRAF is associated with gp130 and inhibits the STAT3 signaling pathway. MiR-135a and miR-337-3p down-regulate JAK2 and STAT3, respectively. PIAS directly inhibits STAT3. All amino acid positions are of human gp130. (B) Three modes of gp130-mediated signaling. IL-6 acts on cells expressing both IL-6Rα and gp130 (classical signaling). The complex of IL-6 and sIL-6Rα acts like a novel cytokine on cells expressing only gp130 (trans-signaling). In the trans-presentation mode, IL-6 bound to IL-6Rα expressed on one type of cell acts on another cell type expressing gp130.
Paper: IL-6 in inflammation, autoimmunity and cancer. Toshio Hirano. Int Immunol. 2020 Dec 18 ;33(3):127-148. PMC7799025, F1
Pathway figure: IL-6 receptor and signaling
